Pathway figure: KEGG pathway analysis for HepG2 cells depicting the upregulated genes in the TNF signaling pathway after the treatment with TIT3; the altered genes are marked
Paper: Gene Ontology and Expression Studies of Strigolactone Analogues on a Hepatocellular Carcinoma Cell Line. Mohammed Nihal Hasan, et al. Anal Cell Pathol (Amst). 2019;2019:1598182. PMC6701435, Figure 5
Text mining of the figure suggests these Homo sapiens genes: TNF, FADD, ITCH, FAS, LIF, TRADD, MMP3, MMP14, ICAM1, SELE, MLKL, MKKS, ALPI, NEB, SELL
